Isoniazid (part 2 of 2)
Rattus norvegicus, Comparative Toxicogenomics Database, MeSH D007538

- Isoniazid promotes the reaction [Zidovudine results in decreased cholesterol biosynthetic process], in Adipose Tissue (PMID 28619387)
- Isoniazid results in decreased cholesterol biosynthetic process, in Adipose Tissue (PMID 28619387)
- Isoniazid results in increased cholesterol biosynthetic process, in Plasma (PMID 28619387)
- Isoniazid results in increased cholesterol biosynthetic process, in Liver (PMID 28619387)
- [Lipopolysaccharides co-treated with Isoniazid] results in increased cholesterol biosynthetic process, in Liver (PMID 25331106)
- Silybin affects the reaction [Isoniazid promotes the reaction [Zidovudine results in decreased cholesterol biosynthetic process]], in Adipose Tissue (PMID 28619387)
- Silybin affects the reaction [Zidovudine promotes the reaction [Isoniazid results in increased cholesterol biosynthetic process]], in Liver (PMID 28619387)
- Silybin inhibits the reaction [[Zidovudine co-treated with Isoniazid] results in increased cholesterol biosynthetic process], in Plasma (PMID 28619387)
- [Zidovudine co-treated with Isoniazid] results in increased cholesterol biosynthetic process, in Plasma (PMID 28619387)
- Zidovudine promotes the reaction [Isoniazid results in increased cholesterol biosynthetic process], in Liver (PMID 28619387)
- Isoniazid results in increased detection of oxidative stress, in Liver (PMID 24486436, 34494278)
- allyl sulfide inhibits the reaction [[Isoniazid co-treated with Buthionine Sulfoximine] results in increased DNA metabolic process], in Cerebellar Cortex, Interneurons, Cells, Cultured (PMID 24929095)
- allyl sulfide inhibits the reaction [[[Isoniazid co-treated with Buthionine Sulfoximine] results in increased DNA metabolic process] which results in increased abundance of 8-Hydroxy-2'-Deoxyguanosine], in Cerebellar Cortex, Interneurons, Cells, Cultured (PMID 24929095)
- EUK-134 inhibits the reaction [[Isoniazid co-treated with Buthionine Sulfoximine] results in increased DNA metabolic process], in Cerebellar Cortex, Interneurons, Cells, Cultured (PMID 24929095)
- EUK-134 inhibits the reaction [[[Isoniazid co-treated with Buthionine Sulfoximine] results in increased DNA metabolic process] which results in increased abundance of 8-Hydroxy-2'-Deoxyguanosine], in Cerebellar Cortex, Interneurons, Cells, Cultured (PMID 24929095)
- [Isoniazid co-treated with Buthionine Sulfoximine] results in increased DNA metabolic process, in Cerebellar Cortex, Interneurons, Cells, Cultured (PMID 24929095)
- [[Isoniazid co-treated with Buthionine Sulfoximine] results in increased DNA metabolic process] which results in increased abundance of 8-Hydroxy-2'-Deoxyguanosine, in Cerebellar Cortex, Interneurons, Cells, Cultured (PMID 24929095)
- [Isoniazid co-treated with Rifampin co-treated with Ethambutol co-treated with Pyrazinamide] results in decreased glutathione biosynthetic process, in Testis (PMID 27919644)
- [Methionine co-treated with Thiamine co-treated with Niacinamide co-treated with alpha-Tocopherol co-treated with Zinc] inhibits the reaction [[Isoniazid co-treated with Rifampin co-treated with Ethambutol co-treated with Pyrazinamide] results in decreased glutathione biosynthetic process], in Testis (PMID 27919644)
- Methionine inhibits the reaction [[Isoniazid co-treated with Rifampin co-treated with Ethambutol co-treated with Pyrazinamide] results in decreased glutathione biosynthetic process], in Testis (PMID 27919644)
- erastin promotes the reaction [[[Isoniazid co-treated with Rifampin co-treated with Pyrazinamide co-treated with Ethambutol] affects glutathione metabolic process] which results in decreased abundance of Glutathione], in Hepatocytes, Cell Line (PMID 36878459)
- ferrostatin-1 inhibits the reaction [[[Isoniazid co-treated with Rifampin co-treated with Pyrazinamide co-treated with Ethambutol] affects glutathione metabolic process] which results in decreased abundance of Glutathione], in Hepatocytes, Cell Line (PMID 36878459)
- HIF1A protein affects the reaction [[[Isoniazid co-treated with Rifampin co-treated with Pyrazinamide co-treated with Ethambutol] affects glutathione metabolic process] which results in decreased abundance of Glutathione], in Hepatocytes, Cell Line (PMID 36878459)
- Isoniazid affects glutathione metabolic process, in Cerebral Cortex (PMID 33121995)
- [Isoniazid affects glutathione metabolic process] which results in decreased abundance of Glutathione, in Cerebral Cortex (PMID 33121995)
- [Isoniazid co-treated with Rifampin co-treated with Pyrazinamide co-treated with Ethambutol] affects glutathione metabolic process, in Liver (PMID 36878459)
- [Isoniazid co-treated with Rifampin co-treated with Pyrazinamide co-treated with Ethambutol] affects glutathione metabolic process, in Hepatocytes, Cell Line (PMID 36878459)
- [[Isoniazid co-treated with Rifampin co-treated with Pyrazinamide co-treated with Ethambutol] affects glutathione metabolic process] which results in decreased abundance of Glutathione, in Liver (PMID 36878459)
- [[Isoniazid co-treated with Rifampin co-treated with Pyrazinamide co-treated with Ethambutol] affects glutathione metabolic process] which results in decreased abundance of Glutathione, in Hepatocytes, Cell Line (PMID 36878459)
- chrysin inhibits the reaction [Isoniazid results in decreased glutathione peroxidase activity], in Cerebral Cortex (PMID 33121995)
- Isoniazid results in decreased glutathione peroxidase activity, in Cerebral Cortex (PMID 33121995)
- Isoniazid results in increased glutathione transferase activity, in Testis (PMID 25683034)
- [Isoniazid co-treated with Rifampin co-treated with Pyrazinamide co-treated with Ethambutol] affects iron ion homeostasis, in Liver (PMID 36878459)
- [Isoniazid co-treated with Rifampin co-treated with Pyrazinamide co-treated with Ethambutol] affects iron ion homeostasis, in Hepatocytes, Cell Line (PMID 36878459)
- [[Isoniazid co-treated with Rifampin co-treated with Pyrazinamide co-treated with Ethambutol] affects iron ion homeostasis] which results in increased abundance of Iron, in Liver (PMID 36878459)
- [[Isoniazid co-treated with Rifampin co-treated with Pyrazinamide co-treated with Ethambutol] affects iron ion homeostasis] which results in increased abundance of Iron, in Hepatocytes, Cell Line (PMID 36878459)
- Isoniazid results in increased L-aspartate:2-oxoglutarate aminotransferase activity, in Serum (PMID 28619387)
- [Lipopolysaccharides co-treated with Isoniazid] results in increased L-aspartate:2-oxoglutarate aminotransferase activity, in Serum (PMID 25331106)
- Silybin inhibits the reaction [[Zidovudine co-treated with Isoniazid] results in increased L-aspartate:2-oxoglutarate aminotransferase activity], in Serum (PMID 28619387)
- [Zidovudine co-treated with Isoniazid] results in increased L-aspartate:2-oxoglutarate aminotransferase activity, in Serum (PMID 28619387)
- Isoniazid promotes the reaction [Zidovudine results in decreased lipid biosynthetic process], in Adipose Tissue (PMID 28619387)
- Isoniazid promotes the reaction [Zidovudine results in increased lipid biosynthetic process], in Plasma (PMID 28619387)
- Isoniazid results in decreased lipid biosynthetic process, in Adipose Tissue (PMID 28619387)
- Isoniazid results in increased lipid biosynthetic process, in Plasma (PMID 28619387)
- Isoniazid results in increased lipid biosynthetic process, in Liver (PMID 28619387)
- Silybin inhibits the reaction [Isoniazid promotes the reaction [Zidovudine results in decreased lipid biosynthetic process]], in Adipose Tissue (PMID 28619387)
- Silybin inhibits the reaction [Isoniazid promotes the reaction [Zidovudine results in increased lipid biosynthetic process]], in Plasma (PMID 28619387)
- Silybin inhibits the reaction [[Zidovudine co-treated with Isoniazid] results in increased lipid biosynthetic process], in Liver (PMID 28619387)
- Silybin inhibits the reaction [Zidovudine promotes the reaction [Isoniazid results in increased lipid biosynthetic process]], in Plasma (PMID 28619387)
- [Zidovudine co-treated with Isoniazid] results in increased lipid biosynthetic process, in Liver (PMID 28619387)
- Zidovudine promotes the reaction [Isoniazid results in increased lipid biosynthetic process], in Plasma (PMID 28619387)
- Isoniazid affects lipid catabolic process, in Cerebral Cortex (PMID 33121995)
- [Isoniazid affects lipid catabolic process] which results in increased abundance of Malondialdehyde, in Cerebral Cortex (PMID 33121995)
- [Isoniazid co-treated with Rifampin co-treated with Ethambutol co-treated with Pyrazinamide] results in increased lipid catabolic process, in Testis (PMID 27919644)
- [Methionine co-treated with Thiamine co-treated with Niacinamide co-treated with alpha-Tocopherol co-treated with Zinc] inhibits the reaction [[Isoniazid co-treated with Rifampin co-treated with Ethambutol co-treated with Pyrazinamide] results in increased lipid catabolic process], in Testis (PMID 27919644)
- Methionine inhibits the reaction [[Isoniazid co-treated with Rifampin co-treated with Ethambutol co-treated with Pyrazinamide] results in increased lipid catabolic process], in Testis (PMID 27919644)
- [Isoniazid co-treated with Rifampin co-treated with Pyrazinamide co-treated with Ethambutol] results in increased lipid droplet formation, in Liver (PMID 35835356, 36878459)
- [Lipopolysaccharides co-treated with Isoniazid] results in increased lipid droplet formation, in Liver (PMID 25331106)
- erastin promotes the reaction [[[Isoniazid co-treated with Rifampin co-treated with Pyrazinamide co-treated with Ethambutol] results in increased lipid oxidation] which results in increased abundance of Malondialdehyde], in Hepatocytes, Cell Line (PMID 36878459)
- ferrostatin-1 inhibits the reaction [[[Isoniazid co-treated with Rifampin co-treated with Pyrazinamide co-treated with Ethambutol] results in increased lipid oxidation] which results in increased abundance of Malondialdehyde], in Hepatocytes, Cell Line (PMID 36878459)
- HIF1A protein affects the reaction [[[Isoniazid co-treated with Rifampin co-treated with Pyrazinamide co-treated with Ethambutol] results in increased lipid oxidation] which results in increased abundance of Malondialdehyde], in Hepatocytes, Cell Line (PMID 36878459)
- [Isoniazid co-treated with Rifampin co-treated with Pyrazinamide co-treated with Ethambutol] results in increased lipid oxidation, in Liver (PMID 36878459)
- [Isoniazid co-treated with Rifampin co-treated with Pyrazinamide co-treated with Ethambutol] results in increased lipid oxidation, in Hepatocytes, Cell Line (PMID 36878459)
- [[Isoniazid co-treated with Rifampin co-treated with Pyrazinamide co-treated with Ethambutol] results in increased lipid oxidation] which results in increased abundance of Malondialdehyde, in Liver (PMID 36878459)
- [[Isoniazid co-treated with Rifampin co-treated with Pyrazinamide co-treated with Ethambutol] results in increased lipid oxidation] which results in increased abundance of Malondialdehyde, in Hepatocytes, Cell Line (PMID 36878459)
- [Isoniazid co-treated with Sevoflurane] results in increased membrane lipid catabolic process, in Plasma (PMID 19471772)
- Isoniazid results in increased membrane lipid catabolic process, in Plasma (PMID 19471772)
- Isoniazid results in increased membrane lipid catabolic process, in Liver (PMID 21189914)
- Plant Extracts inhibits the reaction [Isoniazid results in increased membrane lipid catabolic process], in Liver (PMID 21189914)
- [Isoniazid co-treated with Rifampin co-treated with Pyrazinamide co-treated with Ethambutol] results in increased necrotic cell death, in Liver (PMID 36878459)
- [Lipopolysaccharides co-treated with Isoniazid] results in increased necrotic cell death, in Liver (PMID 25331106)
- Isoniazid results in increased negative regulation of cell population proliferation, in Hepatocytes, Cell Line, Tumor (PMID 32673658)
- [Isoniazid co-treated with Rifampin co-treated with Ethambutol co-treated with Pyrazinamide] results in increased negative regulation of mitotic cell cycle, in Testis, Spermatogonia (PMID 27919644)
- [Methionine co-treated with Thiamine co-treated with Niacinamide co-treated with alpha-Tocopherol co-treated with Zinc] inhibits the reaction [[Isoniazid co-treated with Rifampin co-treated with Ethambutol co-treated with Pyrazinamide] results in decreased negative regulation of mitotic cell cycle], in Testis, Spermatogonia (PMID 27919644)
- Isoniazid results in decreased phospholipid biosynthetic process, in Liver (PMID 28619387)
- Isoniazid results in increased phospholipid biosynthetic process, in Plasma (PMID 28619387)
- Silybin inhibits the reaction [Zidovudine inhibits the reaction [Isoniazid results in decreased phospholipid biosynthetic process]], in Liver (PMID 28619387)
- Silybin inhibits the reaction [Zidovudine promotes the reaction [Isoniazid results in increased phospholipid biosynthetic process]], in Plasma (PMID 28619387)
- Zidovudine inhibits the reaction [Isoniazid results in decreased phospholipid biosynthetic process], in Liver (PMID 28619387)
- Zidovudine promotes the reaction [Isoniazid results in increased phospholipid biosynthetic process], in Plasma (PMID 28619387)
- allyl sulfide inhibits the reaction [[Isoniazid co-treated with Buthionine Sulfoximine] results in increased positive regulation of cell death], in Cerebellar Cortex, Interneurons, Cells, Cultured (PMID 24929095)
- EUK-134 inhibits the reaction [[Isoniazid co-treated with Buthionine Sulfoximine] results in increased positive regulation of cell death], in Cerebellar Cortex, Interneurons, Cells, Cultured (PMID 24929095)
- [Isoniazid co-treated with Buthionine Sulfoximine] results in increased positive regulation of cell death, in Cerebellar Cortex, Interneurons, Cells, Cultured (PMID 24929095)
- allyl sulfide inhibits the reaction [[Isoniazid co-treated with Buthionine Sulfoximine] results in increased positive regulation of reactive oxygen species biosynthetic process], in Cerebellar Cortex, Interneurons, Cells, Cultured (PMID 24929095)
- EUK-134 inhibits the reaction [[Isoniazid co-treated with Buthionine Sulfoximine] results in increased positive regulation of reactive oxygen species biosynthetic process], in Cerebellar Cortex, Interneurons, Cells, Cultured (PMID 24929095)
- [Isoniazid co-treated with Buthionine Sulfoximine] results in increased positive regulation of reactive oxygen species biosynthetic process, in Cerebellar Cortex, Interneurons, Cells, Cultured (PMID 24929095)
- erastin promotes the reaction [[[Isoniazid co-treated with Rifampin co-treated with Pyrazinamide co-treated with Ethambutol] affects reactive oxygen species metabolic process] which results in increased abundance of Reactive Oxygen Species], in Hepatocytes, Cell Line, Intracellular Space (PMID 36878459)
- ferrostatin-1 inhibits the reaction [[[Isoniazid co-treated with Rifampin co-treated with Pyrazinamide co-treated with Ethambutol] affects reactive oxygen species metabolic process] which results in increased abundance of Reactive Oxygen Species], in Hepatocytes, Cell Line, Intracellular Space (PMID 36878459)
- [Isoniazid co-treated with Rifampin co-treated with Pyrazinamide co-treated with Ethambutol] affects reactive oxygen species metabolic process, in Hepatocytes, Cell Line, Intracellular Space (PMID 36878459)
- [[Isoniazid co-treated with Rifampin co-treated with Pyrazinamide co-treated with Ethambutol] affects reactive oxygen species metabolic process] which results in increased abundance of Reactive Oxygen Species, in Hepatocytes, Cell Line, Intracellular Space (PMID 36878459)
- erastin promotes the reaction [[Isoniazid co-treated with Rifampin co-treated with Pyrazinamide co-treated with Ethambutol] affects regulation of mitochondrial membrane potential], in Hepatocytes, Cell Line, Mitochondria (PMID 36878459)
- ferrostatin-1 inhibits the reaction [[Isoniazid co-treated with Rifampin co-treated with Pyrazinamide co-treated with Ethambutol] affects regulation of mitochondrial membrane potential], in Hepatocytes, Cell Line, Mitochondria (PMID 36878459)
- [Isoniazid co-treated with Rifampin co-treated with Pyrazinamide co-treated with Ethambutol] affects regulation of mitochondrial membrane potential, in Hepatocytes, Cell Line, Mitochondria (PMID 36878459)
- [Isoniazid co-treated with Rifampin co-treated with Ethambutol co-treated with Pyrazinamide] results in decreased spermatogenesis, in Testis, Spermatocytes (PMID 27919644)
- [Methionine co-treated with Thiamine co-treated with Niacinamide co-treated with alpha-Tocopherol co-treated with Zinc] inhibits the reaction [[Isoniazid co-treated with Rifampin co-treated with Ethambutol co-treated with Pyrazinamide] results in decreased spermatogenesis], in Testis, Spermatocytes (PMID 27919644)
- Methionine inhibits the reaction [[Isoniazid co-treated with Rifampin co-treated with Ethambutol co-treated with Pyrazinamide] results in decreased spermatogenesis], in Testis, Spermatocytes (PMID 27919644)
- chrysin inhibits the reaction [Isoniazid results in decreased superoxide dismutase activity], in Cerebral Cortex (PMID 33121995)
- erastin promotes the reaction [[Isoniazid co-treated with Rifampin co-treated with Pyrazinamide co-treated with Ethambutol] results in decreased superoxide dismutase activity], in Hepatocytes, Cell Line (PMID 36878459)
- ferrostatin-1 inhibits the reaction [[Isoniazid co-treated with Rifampin co-treated with Pyrazinamide co-treated with Ethambutol] results in decreased superoxide dismutase activity], in Hepatocytes, Cell Line (PMID 36878459)
- HIF1A protein affects the reaction [[Isoniazid co-treated with Rifampin co-treated with Pyrazinamide co-treated with Ethambutol] results in decreased superoxide dismutase activity], in Hepatocytes, Cell Line (PMID 36878459)
- [Isoniazid co-treated with Rifampin co-treated with Ethambutol co-treated with Pyrazinamide] results in decreased superoxide dismutase activity, in Testis (PMID 27919644)
- [Isoniazid co-treated with Rifampin co-treated with Pyrazinamide co-treated with Ethambutol] results in decreased superoxide dismutase activity, in Hepatocytes, Cell Line (PMID 36878459)
- [Isoniazid co-treated with Rifampin co-treated with Pyrazinamide co-treated with Ethambutol] results in decreased superoxide dismutase activity, in Liver (PMID 36878459)
- Isoniazid results in decreased superoxide dismutase activity, in Cerebral Cortex (PMID 33121995)
- [Methionine co-treated with Thiamine co-treated with Niacinamide co-treated with alpha-Tocopherol co-treated with Zinc] inhibits the reaction [[Isoniazid co-treated with Rifampin co-treated with Ethambutol co-treated with Pyrazinamide] results in decreased superoxide dismutase activity], in Testis (PMID 27919644)
- Methionine inhibits the reaction [[Isoniazid co-treated with Rifampin co-treated with Ethambutol co-treated with Pyrazinamide] results in decreased superoxide dismutase activity], in Testis (PMID 27919644)
- Isoniazid promotes the reaction [Zidovudine results in decreased triglyceride biosynthetic process], in Adipose Tissue (PMID 28619387)
- Isoniazid results in decreased triglyceride biosynthetic process, in Adipose Tissue (PMID 28619387)
- Isoniazid results in increased triglyceride biosynthetic process, in Plasma (PMID 28619387)
- Isoniazid results in increased triglyceride biosynthetic process, in Liver (PMID 28619387)
- Silybin affects the reaction [Isoniazid promotes the reaction [Zidovudine results in decreased triglyceride biosynthetic process]], in Adipose Tissue (PMID 28619387)
- Silybin affects the reaction [Zidovudine promotes the reaction [Isoniazid results in increased triglyceride biosynthetic process]], in Liver (PMID 28619387)
- Silybin inhibits the reaction [Zidovudine promotes the reaction [Isoniazid results in increased triglyceride biosynthetic process]], in Plasma (PMID 28619387)
- Zidovudine promotes the reaction [Isoniazid results in increased triglyceride biosynthetic process], in Plasma (PMID 28619387)
- Zidovudine promotes the reaction [Isoniazid results in increased triglyceride biosynthetic process], in Liver (PMID 28619387)
- Isoniazid results in decreased triglyceride homeostasis, in Liver (PMID 32673658)
- [Isoniazid results in decreased triglyceride homeostasis] which results in increased abundance of Triglycerides, in Liver (PMID 32673658)
- Isoniazid results in increased vitamin B6 metabolic process, in Liver (PMID 32673658)
- [Isoniazid results in increased vitamin B6 metabolic process] which results in decreased abundance of Vitamin B 6, in Liver (PMID 32673658)
- Isoniazid results in increased xenobiotic catabolic process, in Liver, Microsomes (PMID 9929512)
- [Isoniazid results in increased xenobiotic catabolic process] which results in increased metabolism of 7-methoxyresorufin, in Liver, Microsomes (PMID 9929512)
- [Isoniazid results in increased xenobiotic catabolic process] which results in increased metabolism of benzyloxyresorufin, in Liver, Microsomes (PMID 9929512)
- [Isoniazid results in increased xenobiotic catabolic process] which results in increased metabolism of phenoxazinone analog, in Liver, Microsomes (PMID 9929512)
